HMGB1-HMGB2-HSC70-ERP60-GAPDH complex

Organism: Homo sapiens

Subunits
Glyceraldehyde-3-phosphate dehydrogenase (GAPDH, UniProt P04406), EC 1.2.1.12; 2.6.99.-. Has both glyceraldehyde-3-phosphate dehydrogenase and nitrosylase activities, thereby playing a role in glycolysis and nuclear functions, respectively. Participates in nuclear events including transcription, RNA transport, DNA replication and apoptosis. Nuclear functions are probably due to the nitrosylase activity that mediates cysteine S-nitrosylation of nuclear target proteins such as SIRT1, HDAC2 and PRKDC. Modulates the organization and assembly of the cytoskeleton. Facilitates the CHP1-dependent microtubule and membrane associations through its ability to stimulate the binding of CHP1 to microtubules (By similarity). Glyceraldehyde-3-phosphate dehydrogenase is a key enzyme in glycolysis that catalyzes the first step of the pathway by converting D-glyceraldehyde 3-phosphate (G3P) into 3-phospho-D-glyceroyl phosphate. Component of the GAIT (gamma interferon-activated inhibitor of translation) complex which mediates interferon-gamma-induced transcript-selective translation inhibition in inflammation processes. Upon interferon-gamma treatment assembles into the GAIT complex which binds to stem loop-containing GAIT elements in the 3'-UTR of diverse inflammatory mRNAs (such as ceruplasmin) and suppresses their translation.
High mobility group protein B1 (HMGB1, UniProt P09429). Multifunctional redox sensitive protein with various roles in different cellular compartments. In the nucleus is one of the major chromatin-associated non-histone proteins and acts as a DNA chaperone involved in replication, transcription, chromatin remodeling, V(D)J recombination, DNA repair and genome stability. Proposed to be an universal biosensor for nucleic acids. Promotes host inflammatory response to sterile and infectious signals and is involved in the coordination and integration of innate and adaptive immune responses. In the cytoplasm functions as sensor and/or chaperone for immunogenic nucleic acids implicating the activation of TLR9-mediated immune responses, and mediates autophagy. Acts as danger associated molecular pattern (DAMP) molecule that amplifies immune responses during tissue injury (PubMed:27362237). Released to the extracellular environment can bind DNA, nucleosomes, IL-1 beta, CXCL12, AGER isoform 2/sRAGE, lipopolysaccharide (LPS) and lipoteichoic acid (LTA), and activates cells through engagement of multiple surface receptors. In the extracellular compartment fully reduced HMGB1 (released by necrosis) acts as a chemokine, disulfide HMGB1 (actively secreted) as a cytokine, and sulfonyl HMGB1 (released from apoptotic cells) promotes immunological tolerance (PubMed:23519706, PubMed:23446148, PubMed:23994764, PubMed:25048472). Has proangiogdenic activity (By similarity). May be involved in platelet activation (By similarity). Binds to phosphatidylserine and phosphatidylethanolamide (By similarity). Bound to RAGE mediates signaling for neuronal outgrowth (By similarity). May play a role in accumulation of expanded polyglutamine (polyQ) proteins such as huntingtin (HTT) or TBP (PubMed:23303669, PubMed:25549101).
High mobility group protein B2 (HMGB2, UniProt P26583). Multifunctional protein with various roles in different cellular compartments. May act in a redox sensitive manner. In the nucleus is an abundant chromatin-associated non-histone protein involved in transcription, chromatin remodeling and V(D)J recombination and probably other processes. Binds DNA with a preference to non-canonical DNA structures such as single-stranded DNA. Can bent DNA and enhance DNA flexibility by looping thus providing a mechanism to promote activities on various gene promoters by enhancing transcription factor binding and/or bringing distant regulatory sequences into close proximity (PubMed:7797075, PubMed:11909973, PubMed:19522541, PubMed:18413230, PubMed:19965638, PubMed:20123072). Involved in V(D)J recombination by acting as a cofactor of the RAG complex: acts by stimulating cleavage and RAG protein binding at the 23 bp spacer of conserved recombination signal sequences (RSS) (By similarity). Proposed to be involved in the innate immune response to nucleic acids by acting as a promiscuous immunogenic DNA/RNA sensor which cooperates with subsequent discriminative sensing by specific pattern recognition receptors (By similarity). In the extracellular compartment acts as a chemokine. Promotes proliferation and migration of endothelial cells implicating AGER/RAGE (PubMed:19811285). Has antimicrobial activity in gastrointestinal epithelial tissues (PubMed:23877675). Involved in inflammatory response to antigenic stimulus coupled with proinflammatory activity (By similarity). Involved in modulation of neurogenesis probably by regulation of neural stem proliferation (By similarity). Involved in articular cartilage surface maintenance implicating LEF1 and the Wnt/beta-catenin pathway (By similarity).
Heat shock cognate 71 kDa protein (HSPA8, UniProt P11142). Acts as a repressor of transcriptional activation. Inhibits the transcriptional coactivator activity of CITED1 on Smad-mediated transcription. Chaperone. Component of the PRP19-CDC5L complex that forms an integral part of the spliceosome and is required for activating pre-mRNA splicing. May have a scaffolding role in the spliceosome assembly as it contacts all other components of the core complex. Binds bacterial lipopolysaccharide (LPS) et mediates LPS-induced inflammatory response, including TNF secretion by monocytes. Participates in the ER-associated degradation (ERAD) quality control pathway in conjunction with J domain-containing co-chaperones and the E3 ligase CHIP.
Protein disulfide-isomerase A3 (PDIA3, UniProt P30101), EC 5.3.4.1